Curated chemical-gene interactions, Comparative Toxicogenomics Database
Organism: Homo sapiens

Interactions in context:
- the compound inhibits the reaction [epinecidin-1, Epinephelus coioides results in increased phosphorylation of H2AX protein] (PMID 31758921)
- the compound inhibits the reaction [isoliquiritigenin results in increased expression of ITGAM protein] (PMID 24369695)
- the compound inhibits the reaction [MPO protein results in increased chemical synthesis of Hypochlorous Acid] (PMID 34085520)
- the compound inhibits the reaction [MPO protein results in increased degradation of Hydrogen Peroxide] (PMID 34085520)
- the compound inhibits the reaction [epinecidin-1, Epinephelus coioides results in increased secretion of PPIA protein] (PMID 31758921)

Effects on cell and tissue processes:
- the compound inhibits the reaction [epinecidin-1, Epinephelus coioides results in decreased cellular metabolic process], in Astrocytes, Cell Line, Tumor (PMID 31758921)
- the compound inhibits the reaction [MPO protein results in increased reactive nitrogen species metabolic process], in Cell-Free System (PMID 34085520)
- the compound inhibits the reaction [[MPO protein results in increased reactive nitrogen species metabolic process] which results in increased abundance of 3-nitrotyrosine], in Cell-Free System (PMID 34085520)

Compound: TEMPOL-H (MeSH C505333)
